tRNA modification GTPase MnmE (gene MNME, UniProt Q5GTQ0, HMDBP13539)

Organism: Wolbachia endosymbiont strain TRS of Brugia malayi
EC: 3.6.-.-
Specific function: Exhibits a very high intrinsic GTPase hydrolysis rate. Involved in the addition of a carboxymethylaminomethyl (cmnm) group at the wobble position (U34) of certain tRNAs, forming tRNA-cmnm(5)s(2)U34.
Domains: MMR_HSR1 (PF01926), TrmE_N (PF10396), MnmE_helical (PF12631)

Associated metabolites
Formyltetrahydrofolate

Gene Ontology
Biological process: tRNA modification
Cellular component: cytoplasm
Molecular function: metal ion binding; GTPase activity; GTP binding

References
PMID 15780005